Mkx (MGI:MGI:2687286)
Organism: Mus musculus
Type: Gene Ontology causal activity model

Annotated activities:
- Mkx has DNA-binding transcription factor activity, RNA polymerase II-specific [direct assay: PMID 19235719]
- Mkx has RNA polymerase II-specific DNA-binding transcription factor binding; input Tbp [physical interaction: PMID 19235719]
- Mkx has RNA polymerase II-specific DNA-binding transcription factor binding; input Gtf2a1 [physical interaction: PMID 19235719]
- Mkx has RNA polymerase II-specific DNA-binding transcription factor binding; input Gtf2a2 [physical interaction: PMID 19235719]
- Mkx acts causally upstream of or within tendon formation (results in formation of anatomical entity forelimb) [mutant phenotype: PMID 21254332]
- Mkx acts causally upstream of or within tendon formation (results in formation of anatomical entity limb) [mutant phenotype: PMID 20696843]
- Mkx acts causally upstream of or within tendon formation (results in formation of anatomical entity tendon) [mutant phenotype: PMID 20696843, PMID 21254332]
- Mkx acts causally upstream of or within tendon formation (results in formation of anatomical entity trunk) [mutant phenotype: PMID 21254332]
- Mkx acts causally upstream of or within negative regulation of myoblast differentiation [direct assay: PMID 19235719]
- Mkx acts causally upstream of or within tendon formation (results in formation of anatomical entity tail) [mutant phenotype: PMID 20696843, PMID 21254332]
- Mkx acts causally upstream of or within regulation of gene expression [mutant phenotype: PMID 20498044]
- Mkx acts causally upstream of or within tendon formation (results in formation of anatomical entity head) [mutant phenotype: PMID 21254332]
- Mkx acts causally upstream of or within tendon cell differentiation [mutant phenotype: PMID 20696843]
- Mkx acts causally upstream of or within tendon sheath development [mutant phenotype: PMID 20696843]
- Mkx acts causally upstream of or within positive regulation of gene expression [mutant phenotype: PMID 20696843]
- Mkx acts causally upstream of or within collagen fibril organization (occurs in tail) [mutant phenotype: PMID 20696843]
- Mkx acts causally upstream of or within tendon formation [mutant phenotype: PMID 20498044]
- Mkx acts causally upstream of or within negative regulation of transcription by RNA polymerase II [direct assay: PMID 19235719]
- Mkx acts causally upstream of or within positive regulation of collagen biosynthetic process [mutant phenotype: PMID 20498044]
- Mkx acts causally upstream of or within tendon formation (results in formation of anatomical entity hindlimb) [mutant phenotype: PMID 21254332]
- Mkx has protein binding; input Sin3a [physical interaction: PMID 19235719]
- Mkx has protein binding; input Hdac1 [physical interaction: PMID 19235719]
Other statements:
- Mkx (part of transcription regulator complex) [curator inference: PMID 19235719]